TFAP2C: pathway-derived functional interactions
Reactome functional interaction network. Organism: Homo sapiens.

TFAP2C acts on [expression control, same complex, shared input] KDM5B.
TFAP2C acts on [expression control] ADGRE5, AMOTL2, BATF, BBS4, BCL2, CCL22, CCNL1, CDCA7L, CFDP1, COL5A1, CSTA, CTCFL, DDX17, DEAF1, EFNA1, EHMT1, ELF3, ERBB3, FADS1, GATA2, GSC, GTF2I, GUCY2C, HDAC7, HES1, HOMEZ, HOXA3, HOXA4, ID1, IER2, IRF8, ITGB1BP1, JPH2, JUNB, KRT17, LAMA5, MAGEC1, MAGEC2, MUC1, NOP53, NOTCH3, NR1H3, NR4A1, PKM, PLEC, PLK3, PRMT1, RARA, RIGI, RNF4, SERTAD3, SKAP1, TAGLN2, TEAD1, TFRC, TRIB1, ZBTB26, ZKSCAN2, ZNF335, ZNF566.
TFAP2C acts on and is acted on by [expression control] ESR1, SPI1.
TFAP2C inhibits (-) and is acted on by [activation, inhibition, same complex, shared input] TFAP2A.
TFAP2C is acted on by [catalysis, shared input] SUMO1, UBE2I.
TFAP2C is acted on by [expression control, same complex, shared input] EP300.
TFAP2C is acted on by [expression control] CTCF, E2F6, EBF1, PAX5.
TFAP2C is functionally linked, without direction, to [same complex, same reaction, shared input] WWOX.
TFAP2C is functionally linked, without direction, to [same complex, shared input] CITED2, CITED4, CREBBP, KCTD1, KCTD15, MYB, MYC, POU5F1, PRDM1, SOX17, SOX2.
TFAP2C is functionally linked, without direction, to [same reaction] BMP4, CTNNB1, FGF4, GBX2, WNT3A.